Hypothalamic Microglia in the Onset of Insulin Resistance and Type 2 Diabetes: A Neuro-Immune Perspective
The Role of Hypothalamic Microglia in the Onset of Insulin Resistance and Type 2 Diabetes: A Neuro-Immune Perspective. Radwan Darwish, et al. Int J Mol Sci. 2024 Dec;25(23). PMC11642714, F3

IKKβ/NF-κβ signaling pathway; TLR = Toll-like receptor; IKK = IκB kinase; NEMO = NF-κB essential modulator; IκBα = inhibitor of κB alpha; ER = endoplasmic reticulum

Possible Homo sapiens genes, matched automatically to the figure's text: IKBKB, NFKB1, TLR1, TLR2, TLR3, TLR4, TLR5, TLR6, TLR7, TLR8, TLR9, TLR10, CHUK, IKBKG, IKBKE, TBK1, REL, CD40, ARHGEF7, ASCC1, H3P40, RELA, SYT1, GORASP1, WNK1, SOCS3
